Measured equilibrium constants and enthalpies of enzyme-catalysed reactions
ATP(aq) + 3'-dephospho-CoA(aq) = ADP(aq) + CoA(aq)
  Feuer G.; Wollemann M.; Acta Physiol. Acad. Sci. Hung.; 10 1 (1956). Method: chromatography. Buffer: borate.
  - K' 1.6, T 310.15 K, pH 7.3, rating C

Thermodynamics of the reactions of dephospho-CoA kinase (EC 2.7.1.24), NIST TECRDB.